Organism: Nocardia farcinica (strain IFM 10152)

Member: Bifunctional protein FolD, gene folD (NFA_34300), UniProt Q5YU63, EC 1.5.1.5, 3.5.4.9
  (6R)-5,10-methylene-5,6,7,8-tetrahydrofolate + NADP(+) = (6R)-5,10-methenyltetrahydrofolate + NADPH [RHEA:22812]
  (6R)-5,10-methenyltetrahydrofolate + H2O = (6R)-10-formyltetrahydrofolate + H(+) [RHEA:23700]
  Evidence for the pathway: by sequence model
Member: Serine hydroxymethyltransferase, gene glyA (NFA_48130), UniProt Q5YQ76, EC 2.1.2.1
  (6R)-5,10-methylene-5,6,7,8-tetrahydrofolate + glycine + H2O = (6S)-5,6,7,8-tetrahydrofolate + L-serine [RHEA:15481]
  Cofactors: pyridoxal 5'-phosphate
  Location: Cytoplasm
  Function: Catalyzes the reversible interconversion of serine and glycine with tetrahydrofolate (THF) serving as the one-carbon carrier. This reaction serves as the major source of one-carbon groups required for the biosynthesis of purines, thymidylate, methionine, and other important biomolecules. Also exhibits THF-independent aldolase activity toward beta-hydroxyamino acids, producing glycine and aldehydes, via a retro-aldol mechanism.
  Evidence for the pathway: by sequence model

Pathway: tetrahydrofolate interconversion (one-carbon metabolism) in Nocardia farcinica (strain IFM 10152).
